Complex: Prp19-associated complex
Organism: Saccharomyces cerevisiae S288C
Source: CYC2008 curated catalogue

Subunits:
CEF1
CLF1
ISY1
NTC20
PRP19
SNT309
SYF1
SYF2

Method: Two-hybrid,Affinity Capture-Western
References: PMID 11842115